Arginine and proline metabolism in Komagataella pastoris
Subsystem of Irani2015 - Genome-scale metabolic model of P.pastoris N-glycosylation (BioModels BIOMD0000001096), a genome-scale metabolic model of Komagataella pastoris. It holds 24 reactions and 17 genes.

1. L-proline:(acceptor) oxidoreductase (r268)
   NAD+_C21H27N7O14P2 + L-Proline_C5H9NO2 => H+_H + NADH_C21H29N7O14P2 + (S)-1-Pyrroline-5-carboxylate_C5H7NO2  (mitochondrion)
   Genes: PAS_chr1-3_0269

2. Non enzymatic (r1083)
   L-Glutamate 5-semialdehyde_C5H9NO3 <=> H2O_H2O + (S)-1-Pyrroline-5-carboxylate_C5H7NO2  (mitochondrion)

3. L-Glutamate 5-semialdehyde:NAD+ oxidoreductase (r249)
   NAD+_C21H27N7O14P2 + H2O_H2O + L-Glutamate 5-semialdehyde_C5H9NO3 <=> H+_H + NADH_C21H29N7O14P2 + L-Glutamate_C5H9NO4  (mitochondrion)
   Genes: (PAS_chr2-1_0853) or (PAS_chr4_0254)

4. Acetyl-CoA:L-glutamate N-acetyltransferase (r332)
   Acetyl-CoA_C23H38N7O17P3S + L-Glutamate_C5H9NO4 => CoA_C21H36N7O16P3S + N-Acetyl-L-glutamate_C7H11NO5  (mitochondrion)
   Genes: PAS_chr1-4_0215

5. ATP:N-acetyl-L-glutamate 5-phosphotransferase (r599)
   ATP_C10H16N5O13P3 + N-Acetyl-L-glutamate_C7H11NO5 => ADP_C10H15N5O10P2 + N-Acetyl-L-glutamate 5-phosphate_C7H12NO8P  (mitochondrion)
   Genes: PAS_chr2-1_0168

6. N-Acetyl-L-glutamate-5-semialdehyde:NADP+ 5-oxidoreductase (r163)
   H+_H + N-Acetyl-L-glutamate 5-phosphate_C7H12NO8P + NADPH_C21H30N7O17P3 => Orthophosphate_H3O4P + N-Acetyl-L-glutamate 5-semialdehyde_C7H11NO4 + NADP+_C21H28N7O17P3  (mitochondrion)
   Genes: PAS_chr2-1_0168

7. N2-Acetyl-L-ornithine:2-oxoglutarate aminotransferase (r524)
   L-Glutamate_C5H9NO4 + N-Acetyl-L-glutamate 5-semialdehyde_C7H11NO4 => 2-Oxoglutarate_C5H6O5 + N-Acetylornithine_C7H14N2O3  (mitochondrion)
   Genes: PAS_chr4_0645

8. N2-Acetyl-L-ornithine:L-glutamate N-acetyltransferase (r384)
   L-Glutamate_C5H9NO4 + N-Acetylornithine_C7H14N2O3 => N-Acetyl-L-glutamate_C7H11NO5 + L-Ornithine_C5H12N2O2  (mitochondrion)
   Genes: PAS_chr3_0176

9. L-Proline,2-oxoglutarate:oxygen oxidoreductase (4-hydroxylating) (r113)
   2-Oxoglutarate_C5H6O5 + Oxygen_O2 + L-Proline_C5H9NO2 <=> CO2_CO2 + Succinate_C4H6O4 + trans-4-Hydroxy-L-proline_C5H9NO3  (cytosol)

10. trans-4-Hydroxy-L-proline:NAD+ 5-oxidoreductase (r255)
   NAD+_C21H27N7O14P2 + trans-4-Hydroxy-L-proline_C5H9NO3 => NADH_C21H29N7O14P2 + H+_H + L-1-Pyrroline-3-hydroxy-5-carboxylate_C5H7NO3  (cytosol)
   Genes: PAS_chr4_0398

11. L-Proline:NADP+ 5-oxidoreductase (r254)
   NADH_C21H29N7O14P2 + H+_H + (S)-1-Pyrroline-5-carboxylate_C5H7NO2 => NAD+_C21H27N7O14P2 + L-Proline_C5H9NO2  (cytosol)
   Genes: PAS_chr4_0398

12. L-1-Pyrroline-3-hydroxy-5-carboxylate:NAD+ oxidoreductase (r250)
   2 H2O_H2O + NAD+_C21H27N7O14P2 + L-1-Pyrroline-3-hydroxy-5-carboxylate_C5H7NO3 => NADH_C21H29N7O14P2 + H+_H + L-erythro-4-Hydroxyglutamate_C5H9NO5  (cytosol)
   Genes: (PAS_chr2-1_0853) or (PAS_chr4_0254)

13. L-Glutamate-5-semialdehyde:NADP+ 5-oxidoreductase (phosphorylationg) (r164)
   H+_H + NADPH_C21H30N7O17P3 + L-Glutamyl 5-phosphate_C5H10NO7P => Orthophosphate_H3O4P + NADP+_C21H28N7O17P3 + L-Glutamate 5-semialdehyde_C5H9NO3  (cytosol)
   Genes: PAS_chr4_0665

14. Non enzymatic (r1084)
   L-Glutamate 5-semialdehyde_C5H9NO3 <=> H2O_H2O + (S)-1-Pyrroline-5-carboxylate_C5H7NO2  (cytosol)

15. N2-Acetyl-L-ornithine amidohydrolase (r782)
   H2O_H2O + N-Acetylornithine_C7H14N2O3 => Acetate_C2H4O2 + L-Ornithine_C5H12N2O2  (cytosol)
   Genes: PAS_chr1-1_0129

16. Carbamoyl-phosphate:L-ornithine carbamoyltransferase (r316)
   Carbamoyl phosphate_CH4NO5P + L-Ornithine_C5H12N2O2 => Orthophosphate_H3O4P + L-Citrulline_C6H13N3O3  (cytosol)
   Genes: PAS_chr3_0623

17. L-Ornithine:2-oxo-acid aminotransferase (r525)
   2-Oxoglutarate_C5H6O5 + L-Ornithine_C5H12N2O2 => L-Glutamate_C5H9NO4 + L-Glutamate 5-semialdehyde_C5H9NO3  (cytosol)
   Genes: PAS_chr3_0410

18. ATP:L-glutamate 5-phosphotransferase (r595)
   ATP_C10H16N5O13P3 + L-Glutamate_C5H9NO4 => ADP_C10H15N5O10P2 + L-Glutamyl 5-phosphate_C5H10NO7P  (cytosol)
   Genes: PAS_chr3_0294

19. L-ornithine carboxy-lyase (putrescine-forming) (r853)
   L-Ornithine_C5H12N2O2 => CO2_CO2 + Putrescine_C4H12N2  (cytosol)
   Genes: PAS_chr3_0417

20. Urea:carbon-dioxide ligase (ADP-forming) (r1066)
   ATP_C10H16N5O13P3 + CO2_CO2 + Urea_CH4N2O => ADP_C10H15N5O10P2 + Orthophosphate_H3O4P + Urea-1-carboxylate_C2H4N2O3  (cytosol)
   Genes: PAS_chr4_0173

21. urea-1-carboxylate amidohydrolase (r793)
   H2O_H2O + Urea-1-carboxylate_C2H4N2O3 => 2 CO2_CO2 + 2 NH3_H3N  (cytosol)
   Genes: PAS_chr4_0173

22. L-Arginine amidinohydrolase (r801)
   H2O_H2O + L-Arginine_C6H14N4O2 => L-Ornithine_C5H12N2O2 + Urea_CH4N2O  (cytosol)
   Genes: (PAS_chr2-2_0288) or (PAS_chr4_0684)

23. L-erythro-4-Hydroxyglutamate:2-oxoglutarate aminotransferase (r519)
   2-Oxoglutarate_C5H6O5 + L-erythro-4-Hydroxyglutamate_C5H9NO5 => L-Glutamate_C5H9NO4 + D-4-Hydroxy-2-oxoglutarate_C5H6O6  (cytosol)
   Genes: PAS_chr4_0645

24. D-4-Hydroxy-2-oxoglutarate glyoxylate-lyase (r856)
   D-4-Hydroxy-2-oxoglutarate_C5H6O6 => Pyruvate_C3H4O3 + Glyoxylate_C2H2O3  (cytosol)